Organism: Yersinia pestis bv. Antiqua (strain Antiqua)

Member: Thiazole synthase, gene thiG (YPA_3615), UniProt Q1C1U5, EC 2.8.1.10
  [ThiS sulfur-carrier protein]-C-terminal-Gly-aminoethanethioate + 2-iminoacetate + 1-deoxy-D-xylulose 5-phosphate = [ThiS sulfur-carrier protein]-C-terminal Gly-Gly + 2-[(2R,5Z)-2-carboxy-4-methylthiazol-5(2H)-ylidene]ethyl phosphate + 2 H2O + H(+) [RHEA:26297]
  Location: Cytoplasm
  Function: Catalyzes the rearrangement of 1-deoxy-D-xylulose 5-phosphate (DXP) to produce the thiazole phosphate moiety of thiamine. Sulfur is provided by the thiocarboxylate moiety of the carrier protein ThiS. In vitro, sulfur can be provided by H(2)S.
  Evidence for the pathway: by sequence model
Member: tRNA sulfurtransferase, gene thiI (YPA_2667), UniProt Q1C4J3, EC 2.8.1.4
  [ThiI sulfur-carrier protein]-S-sulfanyl-L-cysteine + a uridine in tRNA + 2 reduced [2Fe-2S]-[ferredoxin] + ATP + H(+) = [ThiI sulfur-carrier protein]-L-cysteine + a 4-thiouridine in tRNA + 2 oxidized [2Fe-2S]-[ferredoxin] + AMP + diphosphate [RHEA:24176]
  [ThiS sulfur-carrier protein]-C-terminal Gly-Gly-AMP + S-sulfanyl-L-cysteinyl-[cysteine desulfurase] + AH2 = [ThiS sulfur-carrier protein]-C-terminal-Gly-aminoethanethioate + L-cysteinyl-[cysteine desulfurase] + A + AMP + 2 H(+) [RHEA:43340]
  Location: Cytoplasm
  Evidence for the pathway: by sequence model

Sub-pathway: thiamine phosphate from 4-amino-2-methyl-5-diphosphomethylpyrimidine and 4-methyl-5-(2-phosphoethyl)-thiazole
Step 1 of 1: Thiamine-phosphate synthase, gene thiE (YPA_3612), UniProt Q1C1U8, EC 2.5.1.3
  2-[(2R,5Z)-2-carboxy-4-methylthiazol-5(2H)-ylidene]ethyl phosphate + 4-amino-2-methyl-5-(diphosphooxymethyl)pyrimidine + 2 H(+) = thiamine phosphate + CO2 + diphosphate [RHEA:47844]
  2-(2-carboxy-4-methylthiazol-5-yl)ethyl phosphate + 4-amino-2-methyl-5-(diphosphooxymethyl)pyrimidine + 2 H(+) = thiamine phosphate + CO2 + diphosphate [RHEA:47848]
  4-methyl-5-(2-phosphooxyethyl)-thiazole + 4-amino-2-methyl-5-(diphosphooxymethyl)pyrimidine + H(+) = thiamine phosphate + diphosphate [RHEA:22328]
  Cofactors: Mg(2+)
  Evidence for the pathway: by sequence model

Pathway: thiamine diphosphate biosynthesis (cofactor biosynthesis) in Yersinia pestis bv. Antiqua (strain Antiqua).
